RHEA:31775: retinoid isomerohydrolase

Enzyme classification: EC 3.1.1.64, retinoid isomerohydrolase
Equation: all-trans-retinyl hexadecanoate + H2O = 11-cis-retinol + hexadecanoate + H(+)
Left side:
- all-trans-retinyl hexadecanoate [all-trans-retinyl palmitate]: CHEBI:17616; formula C36H60O2, charge 0; SMILES CCCCCCCCCCCCCCCC(=O)OC/C=C(C)/C=C/C=C(C)/C=C/C1=C(C)CCCC1(C)C
- H2O [water]: CHEBI:15377; formula H2O, charge 0; SMILES O
Right side:
- 11-cis-retinol: CHEBI:16302; formula C20H30O, charge 0; SMILES CC1=C(/C=C/C(C)=C/C=C\C(C)=C\CO)C(C)(C)CCC1
- hexadecanoate: CHEBI:7896; formula C16H31O2, charge -1; SMILES CCCCCCCCCCCCCCCC(=O)[O-]
- H(+) [hydron]: CHEBI:15378; formula H, charge 1; SMILES [H+]
Reaction SMILES (left to right): CCCCCCCCCCCCCCCC(=O)OC/C=C(C)/C=C/C=C(C)/C=C/C1=C(C)CCCC1(C)C.[H]O[H]>>CC1=C(/C=C/C(C)=C/C=C\C(C)=C\CO)C(C)(C)CCC1.CCCCCCCCCCCCCCCC(=O)[O-].[H+]
Status: approved, chemically balanced.
Gene Ontology function: GO:0052884 all-trans-retinyl-palmitate hydrolase, 11-cis retinol forming activity
Specific form of: all-trans-retinyl hexadecanoate + H2O = retinol + hexadecanoate + H(+) (RHEA:21508); an all-trans-retinyl ester + H2O = 11-cis-retinol + a fatty acid + H(+) (RHEA:31771)

Enzymes curated in Swiss-Prot (11 proteins, 10 organisms):
- Gallus gallus (Chicken): RPE65, Retinoid isomerohydrolase (Q9YGX2; experimental; PMID:25112876)
- Homo sapiens (Human): RPE65, Retinoid isomerohydrolase (Q16518; experimental; PMID:25112876)
- Ambystoma tigrinum (Eastern tiger salamander): RPE65, Retinoid isomerohydrolase (Q9YI25; by similarity)
- Bos taurus (Bovine): RPE65, Retinoid isomerohydrolase (Q28175; by similarity)
- Canis lupus familiaris (Dog) (Canis familiaris): RPE65, Retinoid isomerohydrolase (Q9TVB8; by similarity)
- Chlorocebus aethiops (Green monkey) (Cercopithecus aethiops): RPE65, Retinoid isomerohydrolase (Q9XT71; by similarity)
- Cynops pyrrhogaster (Japanese fire-bellied newt) (Molge pyrrhogaster): RPE65, Retinoid isomerohydrolase (Q8AXN9; by similarity)
- Danio rerio (Zebrafish) (Brachydanio rerio): rpe65c, Retinal Mueller cells isomerohydrolase (A9C3R8; by similarity); rpe65a, Retinoid isomerohydrolase (Q6PBW5; by similarity)
- Mus musculus (Mouse): Rpe65, Retinoid isomerohydrolase (Q91ZQ5; by similarity)
- Rattus norvegicus (Rat): Rpe65, Retinoid isomerohydrolase (O70276; by similarity)

Literature: PMID:19490105, PMID:25112876, PMID:3793734
